Organism: Geotalea uraniireducens (strain Rf4) (Geobacter uraniireducens)

Sub-pathway: AMP from ADP
Step 1 of 1: Adenylate kinase, gene adk (Gura_1087), UniProt A5GAW3, EC 2.7.4.3
  AMP + ATP = 2 ADP [RHEA:12973]
  Location: Cytoplasm
  Function: Catalyzes the reversible transfer of the terminal phosphate group between ATP and AMP. Plays an important role in cellular energy homeostasis and in adenine nucleotide metabolism.
  Evidence for the pathway: by sequence model

Sub-pathway: AMP from adenine
Step 1 of 1: Adenine phosphoribosyltransferase, gene apt (Gura_2616), UniProt A5G4S5, EC 2.4.2.7
  AMP + diphosphate = 5-phospho-alpha-D-ribose 1-diphosphate + adenine [RHEA:16609]
  Location: Cytoplasm
  Function: Catalyzes a salvage reaction resulting in the formation of AMP, that is energically less costly than de novo synthesis.
  Evidence for the pathway: by sequence model

Pathway: AMP biosynthesis via salvage pathway (purine metabolism) in Geotalea uraniireducens (strain Rf4) (Geobacter uraniireducens).
